Reaction: 3,4-xylenol (MNXM14480) + beta-D-xylose (MNXM5071) = 3,4-Dimethylphenyl-beta-D-xylopyranoside (MNXM166083) + H2O (WATER)
Not balanced or not checked.
Compounds:
- 3,4-xylenol (MNXM14480; chebi:39839), C8H10O, charge 0, SMILES CC1=CC=C(O)C=C1C
- beta-D-xylose (MNXM5071; chebi:28161), C5H10O5, charge 0, SMILES O[C@@H]1[C@@H](O)[C@H](O)OC[C@H]1O
- 3,4-Dimethylphenyl-beta-D-xylopyranoside (MNXM166083; sabiorkM:21026)
- H2O (WATER; mnx:WATER), H2O, charge 0, SMILES [H]O[H]

The same reaction in each source database:
- SABIO-RK: H2O + 3,4-Dimethylphenyl-beta-D-xylopyranoside = beta-D-Xylose + 3,4-Dimethylphenol

Names: xylan 1,4-beta-xylosidase
EC numbers: 3.2.1.37 (xylan 1,4-beta-xylosidase)
Source identifiers: SABIO-RK 6976
MetaNetX MNXR133093
